# DLC1
Type: protein
Organism: Homo sapiens
Identifier: Q96QB1
Protein name: Rho GTPase-activating protein 7

Curated causal relations that act on it:
CDK5 (Cyclin-dependent kinase 5) up-regulates the activity of DLC1 by phosphorylation at Ser642 (DSFGSLPsPKELSSF), Ser557 (LEEFDVFsPKQDLVP), Ser946 (SVSPCPSsPKQIHLD), Ser859 (RRENSSDsPKELKRR).
  Evidence (PMID 25452387; Homo sapiens, HEK-293T cell): The CDK5 kinase phosphorylates four serines in DLC1 located N-terminal to the Rho-GAP domain. When not phosphorylated, this N-terminal region functions as an autoinhibitory domain that places DLC1 in a closed, inactive conformation by efficiently binding to the Rho-GAP domain. CDK5 phosphorylation reduces this binding and orchestrates the coordinate activation DLC1, including its localization to focal adhesions, its Rho-GAP activity, and its ability to bind tensin and talin.
  Evidence (PMID 25452387; Homo sapiens): CDK5 kinase phosphorylates DLC1 but not DLC2 or DLC3 protein. Here, we report that CDK5 coordinately activates multiple DLC1 functions, elucidate the mechanism underlying this activation, and identify a role for DLC1 inactivation in the pro-oncogenic activity CDK5.

PRKD1 (Serine/threonine-protein kinase D1) down-regulates DLC1 by phosphorylation at Ser1244 (NTLKRENsSPRVMQR).
  Evidence (PMID 21087603; Homo sapiens): The tumor suppressor protein dlc1 is regulated by pkd-mediated gap domain phosphorylation.Our results thus show that pkd-mediated phosphorylation of dlc1 on serine 807 negatively regulates dlc1 cellular function.

AKT (protein family: AKT1, AKT2, AKT3) acts, with unknown effect, on DLC1 by phosphorylation at Ser766 (VTRTRSLsACNKRVG).
  Evidence (PMID 16338927; Rattus norvegicus, adipocyte): We have demonstrated that Ser-322 is phosphorylated upon insulin stimulation of intact cells and that this site is directly phosphorylated in vitro by PKB and ribosomal S6 kinase, members of the AGC (protein kinases A, G, and C) family of insulin-stimulated protein kinases

AKT1 (RAC-alpha serine/threonine-protein kinase) acts, with unknown effect, on DLC1 by phosphorylation at Ser766 (VTRTRSLsACNKRVG).
  Evidence (PMID 16338927; Rattus norvegicus): We have demonstrated that Ser-322 is phosphorylated upon insulin stimulation of intact cells and that this site is directly phosphorylated in vitro by PKB and ribosomal S6 kinase, members of the AGC (protein kinases A, G, and C) family of insulin-stimulated protein kinases